# STXBP2
Type: protein
Organism: Homo sapiens
Identifier: Q15833
Protein name: Syntaxin-binding protein 2

Curated causal relations that act on it:
- CDK5 (Cyclin-dependent kinase 5) down-regulates STXBP2 by phosphorylation at Thr572 (IGSSHILtPTRFLDD).
  Evidence (PMID 17716669; Homo sapiens, neuron): It was shown that munc18 inhibition of neuronal syntaxin 1 can be overcome by cdk5 phosphorylation, indicating that structural change disrupts the syntaxin-munc18 interaction.